C8x-C8y:*-O1a:C8x+C8x-C8x+C8y; C8x-C8y:*-O1a:C8x+C8y-C8y+C8y
KEGG reaction class RC01413 (atom-type changes at the reaction centre, the different atoms and the matched atoms)

Substrate-product pairs:
  Fluorene / 3,4-Dihydroxyfluorene
  Fluorene / 1,2-Dihydroxyfluorene

Reactions:
  Fluorene + Oxygen + 2 H+ <=> 3,4-Dihydroxyfluorene (R05541)
  Fluorene + Oxygen + 2 H+ <=> 1,2-Dihydroxyfluorene (R05542)

Pathways:
  Polycyclic aromatic hydrocarbon degradation (rn00624)
  Microbial metabolism in diverse environments (rn01120)
